Pathway: L-leucine biosynthesis
Organism: Streptomyces coelicolor (strain ATCC BAA-471 / A3(2) / M145)

Class: Amino-acid biosynthesis

Sub-pathway: L-leucine from 3-methyl-2-oxobutanoate
Step 1 of 4: 2-isopropylmalate synthase, gene leuA (SCO2528), UniProt O31046, EC 2.3.3.13
  3-methyl-2-oxobutanoate + acetyl-CoA + H2O = (2S)-2-isopropylmalate + CoA + H(+) [RHEA:21524]
  Cofactors: Mg(2+)
  Location: Cytoplasm
  Function: Catalyzes the condensation of the acetyl group of acetyl-CoA with 3-methyl-2-oxobutanoate (2-ketoisovalerate) to form 3-carboxy-3-hydroxy-4-methylpentanoate (2-isopropylmalate).
  Evidence for the pathway: by sequence model
Step 2 of 4: 3-isopropylmalate dehydratase large subunit, gene leuC (SCO5553), UniProt O86534, EC 4.2.1.33
  (2R,3S)-3-isopropylmalate = (2S)-2-isopropylmalate [RHEA:32287]
  Cofactors: [4Fe-4S] cluster
  Function: Catalyzes the isomerization between 2-isopropylmalate and 3-isopropylmalate, via the formation of 2-isopropylmaleate.
  Evidence for the pathway: by sequence model
Step 2 of 4: 3-isopropylmalate dehydratase small subunit, gene leuD (SCO5554), UniProt O86535, EC 4.2.1.33
  (2R,3S)-3-isopropylmalate = (2S)-2-isopropylmalate [RHEA:32287]
Step 3 of 4: 3-isopropylmalate dehydrogenase, gene leuB (SCO5522), UniProt O86504, EC 1.1.1.85
  (2R,3S)-3-isopropylmalate + NAD(+) = 4-methyl-2-oxopentanoate + CO2 + NADH [RHEA:32271]
  Cofactors: Mg(2+), Mn(2+)
  Location: Cytoplasm
  Evidence for the pathway: by sequence model
Step 4 of 4: Probable branched-chain-amino-acid aminotransferase, gene ilvE (SCO5523), UniProt O86505, EC 2.6.1.42
  L-leucine + 2-oxoglutarate = 4-methyl-2-oxopentanoate + L-glutamate [RHEA:18321]
  L-isoleucine + 2-oxoglutarate = (S)-3-methyl-2-oxopentanoate + L-glutamate [RHEA:24801]
  L-valine + 2-oxoglutarate = 3-methyl-2-oxobutanoate + L-glutamate [RHEA:24813]
  Cofactors: pyridoxal 5'-phosphate
